2-hydroxy-5-(2,3,5,6-tetrafluoro-4-trifluoromethyl-benzylamino)benzoic acid
organism not stated, Comparative Toxicogenomics Database, MeSH C519903

Effects on cell and tissue processes:
- 2-hydroxy-5-(2,3,5,6-tetrafluoro-4-trifluoromethyl-benzylamino)benzoic acid results in decreased neuron death, in Neurons (PMID 23733585)
